High-throughput cluster 320
Organism: Saccharomyces cerevisiae S288C
Source: YHTP2008, clusters from affinity purification and mass spectrometry

Subunits:
1. RVS161
2. RVS167

Related known complex: Rvs161p-Rvs167p complex